Candidate Homo sapiens genes, from OCR of the figure and alias matching: LRP5, LRP6, RNF43, ZNRF3, LGR4, LGR5, CTNNB1, ILF3, NCBP2, U2AF2, PTBP1

Caption: A schematic representation of the underlying molecular mechanisms of the specific HPARBPs and their common binding targets regulating the Wnt signaling pathway. Under normal physiological conditions, Wnt proteins interact with FZD and LRP5/6 to initiate Wnt/β-catenin signaling. Acting as negative regulators, ZNRF3 and RNF43 impede Wnt/β-catenin signaling by promoting the ubiquitination and subsequent degradation of the Wnt receptors FZD and LRP6, thereby deactivating Wnt/β-catenin signaling. RSPO interacts with LGR4/5 and ZNRF3/RNF43, triggering their ubiquitination and degradation. In the HCC state, four highly expressed specific core HPARBPs bind to downstream target RNAs, leading to the generation of abnormal mRNA and protein products. This aberrant process results in the abnormal degradation of FZD and ZNRF3/RNF43, ultimately causing the failure of Wnt signaling shutdown. Sustained Wnt signaling furthers tumor progression and, when combined with other unidentified factors, ultimately influences the tumor immune microenvironment
Paper: The impact of an RNA-binding protein group on regulating the RSPO-LGR4/5-ZNRF3/RNF43 module and the immune microenvironment in hepatocellular carcinoma. Zhengyao Xie, et al. BMC Cancer. 2025;25(NA). PMC12012940, F7
Pathway figure: The underlying molecular mechanisms of the specific HPARBPs and their common binding targets regulating the Wnt signaling pathway
